iLB1027_lipid: Fatty acid degradation, mitochondria
Organism: Phaeodactylum tricornutum CCAP 1055/1
126 reactions and 17 genes.

- O Acetylcarnitine + Coenzyme A ⇌ Acetyl-CoA + L-Carnitine in the mitochondria. Carnitine O aceyltransferase  mitochondrial (EC 2.3.1.7), encoded by CAT2 [PHATRDRAFT_48078].
- 2 Acetyl-CoA ⇌ Acetoacetyl-CoA + Coenzyme A in the mitochondria. Acetyl CoA C acetyltransferase  mitochondrial (EC 2.3.1.9), encoded by PHATRDRAFT_23913.
- Coenzyme A + L-octanoylcarnitine ⇌ L-Carnitine + Octanoyl-CoA (n-C8:0CoA) in the mitochondria. Carnitine acyltransferase II (Octanoyl-CoA forming), encoded by CAT2 [PHATRDRAFT_48078].
- Coenzyme A + (5Z)-octenoyl-l-carnitine ⇌ L-Carnitine + (5Z)-octenoyl-CoA in the mitochondria. Carnitine acyltransferase II (5Z-octenoyl-CoA forming), encoded by CAT2 [PHATRDRAFT_48078].
- Coenzyme A + Octadecenoyl carnitine ⇌ L-Carnitine + Octadecenoyl-CoA (n-C18:1CoA) in the mitochondria. Carnitine octadecenoyl transferase, encoded by CAT2 [PHATRDRAFT_48078].
- Coenzyme A + L-Palmitoylcarnitine ⇌ L-Carnitine + Palmitoyl-CoA (n-C16:0CoA) in the mitochondria. C160 transport into the mitochondria (EC 2.3.1.21), encoded by CAT2 [PHATRDRAFT_48078].
- Coenzyme A + Stearoylcarnitine ⇌ L-Carnitine + Octadecanoyl-coa in the mitochondria. Carnitine acyltransferase II (octadecanoyl-CoA forming), encoded by CAT2 [PHATRDRAFT_48078].
- Coenzyme A + Linoleyl carnitine ⇌ L-Carnitine + Linoleic coenzyme A in the mitochondria. Carnitine transferase, encoded by CAT2 [PHATRDRAFT_48078].
- Coenzyme A + Gamma-linolenyl carnitine ⇌ L-Carnitine + Gamma-linolenoyl-CoA in the mitochondria. Carnitine transferase, encoded by CAT2 [PHATRDRAFT_48078].
- Coenzyme A + Alpha-linolenyl carnitine ⇌ L-Carnitine + Alpha-Linolenoyl-CoA in the mitochondria. Carnitine transferase, encoded by CAT2 [PHATRDRAFT_48078].
- Coenzyme A + Tetradecanoyl carnitine ⇌ L-Carnitine + Tetradecanoyl-CoA (n-C14:0CoA) in the mitochondria. Carnitine transferase, encoded by CAT2 [PHATRDRAFT_48078].
- Coenzyme A + Hexadecenoyl carnitine ⇌ L-Carnitine + Hexadecenoyl-CoA (n-C16:1CoA) in the mitochondria. C161 transport into the mitochondria, encoded by CAT2 [PHATRDRAFT_48078].
- Coenzyme A + (9Z,12Z)-hexadecadienoyl-l-carnitine ⇌ L-Carnitine + (9Z,12Z)-hexadecadienyl-CoA in the mitochondria. Carnitine acyltransferase II ((9Z,12Z)-hexadecadienoyl-CoA forming), encoded by CAT2 [PHATRDRAFT_48078].
- Coenzyme A + (6Z,9Z,12Z)-hexadecatrienoyl-l-carnitine ⇌ L-Carnitine + (6Z,9Z,12Z)-hexadecatrienoyl-CoA (C16:3) in the mitochondria. Carnitine acyltransferase II ((6Z,9Z,12Z)-hexadecatrienoyl-CoA forming), encoded by CAT2 [PHATRDRAFT_48078].
- Coenzyme A + (6Z,9Z,12Z,15Z)-hexadecatetrenoyl-l-carnitine ⇌ L-Carnitine + (6Z,9Z,12Z,15Z)-hexadecatetraenoyl-CoA (C16:4) in the mitochondria. Carnitine acyltransferase II ((6Z,9Z,12Z,15Z)-hexadecatetrenoyl-CoA forming), encoded by CAT2 [PHATRDRAFT_48078].
- Coenzyme A + Heptanoyl-l-carnitine ⇌ L-Carnitine + Heptanoyl-COA in the mitochondria. Carnitine acyltransferase II (C7:0)-CoA forming), encoded by CAT2 [PHATRDRAFT_48078].
- Coenzyme A + (2E)-hexadecenoyl-l-carnitine ⇌ L-Carnitine + Trans-Hexadec-2-enoyl-CoA in the mitochondria. Carnitine acyltransferase II (C16:1(2E))-CoA forming), encoded by CAT2 [PHATRDRAFT_48078].
- 2 Coenzyme A + 2 Flavin adenine dinucleotide oxidized + 2 H2O + Heptanoyl-COA + 2 Nicotinamide adenine dinucleotide → 2 Acetyl-CoA + 2 Flavin adenine dinucleotide reduced + 2 H+ + 2 Nicotinamide adenine dinucleotide - reduced + Propanoyl-CoA in the mitochondria. Beta oxidation (odd chain) C(7:0), encoded by PHATRDRAFT_25932 and (PHATRDRAFT_55192 or PHATRDRAFT_11811) and (HAD2 [PHATRDRAFT_39681] or HAD1 [PHATRDRAFT_41886]) and PHATRDRAFT_45947.
- 2 Hydrogen peroxide → 2 H2O + O2 in the peroxisome/glyoxysome. Catalase A  peroxisomal (EC 1.11.1.21, 1.11.1.6), encoded by PHATRDRAFT_18572 or PHATRDRAFT_22418.
- C20:4-CoA + Flavin adenine dinucleotide oxidized → (2E,5Z,8Z,11Z,14Z)-eicosapentaenoyl-CoA + Flavin adenine dinucleotide reduced in the peroxisome/glyoxysome. Acyl-CoA oxidase (20:4(5Z,8Z,11Z,14Z)), encoded by AOX1 [PHATRDRAFT_19979].
- (2E,5Z,8Z,11Z,14Z)-eicosapentaenoyl-CoA + H2O → 3-hydroxy-(5Z,8Z,11Z,14Z)-eicosatetraenoyl-CoA in the peroxisome/glyoxysome. Enoyl-CoA hydratase (20:5(2E,5Z,8Z,11Z,14Z)), encoded by FAO1 [PHATRDRAFT_55069].
- 3-hydroxy-(5Z,8Z,11Z,14Z)-eicosatetraenoyl-CoA + Nicotinamide adenine dinucleotide → 3-oxo-(5Z,8Z,11Z,14Z)-eicosatetraenoyl-CoA + H+ + Nicotinamide adenine dinucleotide - reduced in the peroxisome/glyoxysome. 3-hydroxacyl-CoA dehydrogenase (20:4 3-hydroxy-(5Z,8Z,11Z,14Z)), encoded by FAO1 [PHATRDRAFT_55069].
- 3-oxo-(5Z,8Z,11Z,14Z)-eicosatetraenoyl-CoA + Coenzyme A → Acetyl-CoA + (3Z,6Z,9Z,12Z)-octadecatetraenoyl-CoA in the peroxisome/glyoxysome. Beta-ketoacyl CoA thiolase (20:4 3-oxo-(5Z,8Z,11Z,14Z)), encoded by KCT1 [PHATRDRAFT_41969].
- (3Z,6Z,9Z,12Z)-octadecatetraenoyl-CoA → (2E,6Z,9Z,12Z)-octadecatetraenoyl-CoA in the peroxisome/glyoxysome. Delta-3(Z)-Delta-2(E)-enoyl-CoA isomerase (18:4(3Z,6Z,9Z,12Z)), encoded by FAO1 [PHATRDRAFT_55069].
- (2E,6Z,9Z,12Z)-octadecatetraenoyl-CoA + H2O → 3-hydroxy-(6Z,9Z,12Z)-octadecatrienoyl-CoA in the peroxisome/glyoxysome. Enoyl-CoA hydratase (18:4(2E,6Z,9Z,12Z)), encoded by FAO1 [PHATRDRAFT_55069].
- 3-hydroxy-(6Z,9Z,12Z)-octadecatrienoyl-CoA + Nicotinamide adenine dinucleotide → 3-oxo-(6Z,9Z,12Z)-octadecatrienoyl-CoA + H+ + Nicotinamide adenine dinucleotide - reduced in the peroxisome/glyoxysome. 3-hydroxacyl-CoA dehydrogenase (18:3 3-hydroxy-(6Z,9Z,12Z)), encoded by FAO1 [PHATRDRAFT_55069].
- 3-oxo-(6Z,9Z,12Z)-octadecatrienoyl-CoA + Coenzyme A → Acetyl-CoA + (4Z,7Z,10Z)-hexadecatrienoyl-CoA in the peroxisome/glyoxysome. Beta-ketoacyl CoA thiolase (18:3 3-oxo-(6Z,9Z,12Z)), encoded by KCT1 [PHATRDRAFT_41969].
- Flavin adenine dinucleotide oxidized + (4Z,7Z,10Z)-hexadecatrienoyl-CoA → Flavin adenine dinucleotide reduced + (2E,4Z,7Z,10Z)-hexadecatetraenoyl-CoA in the peroxisome/glyoxysome. Acyl-CoA oxidase (16:3(4Z,7Z,10Z)), encoded by AOX1 [PHATRDRAFT_19979].
- H+ + (2E,4Z,7Z,10Z)-hexadecatetraenoyl-CoA + Nicotinamide adenine dinucleotide phosphate - reduced → (3E,7Z,10Z)-hexadecatrienoyl-CoA + Nicotinamide adenine dinucleotide phosphate in the peroxisome/glyoxysome. 2,4-dienoyl-CoA reductase (NADPH) (16:4(2E,4Z,7Z,10Z)), encoded by DER1 [PHATRDRAFT_11319].
- (3E,7Z,10Z)-hexadecatrienoyl-CoA → (2E,7Z,10Z)-hexadecatrienoyl-CoA in the peroxisome/glyoxysome. Delta-3(Z)-Delta-2(E)-enoyl-CoA isomerase (16:3(3E,7Z,10Z)), encoded by FAO1 [PHATRDRAFT_55069].
- H2O + (2E,7Z,10Z)-hexadecatrienoyl-CoA → 3-hydroxy-(7Z,10Z)-hexadecadienoyl-CoA in the peroxisome/glyoxysome. Enoyl-CoA hydratase (16:3(2E,7Z,10Z)), encoded by FAO1 [PHATRDRAFT_55069].
- 3-hydroxy-(7Z,10Z)-hexadecadienoyl-CoA + Nicotinamide adenine dinucleotide → 3-oxo-(7Z,10Z)-hexadecadienoyl-CoA + H+ + Nicotinamide adenine dinucleotide - reduced in the peroxisome/glyoxysome. 3-hydroxacyl-CoA dehydrogenase (16:2 3-hydroxy-(7Z,10Z)), encoded by FAO1 [PHATRDRAFT_55069].
- 3-oxo-(7Z,10Z)-hexadecadienoyl-CoA + Coenzyme A → Acetyl-CoA + (5Z,8Z)-tetradecadienoyl-CoA in the peroxisome/glyoxysome. Beta-ketoacyl CoA thiolase (16:2 3-oxo-(7Z,10Z)), encoded by KCT1 [PHATRDRAFT_41969].
- Flavin adenine dinucleotide oxidized + (5Z,8Z)-tetradecadienoyl-CoA → Flavin adenine dinucleotide reduced + (2E,5Z,8Z)-tetradecatrienoyl-CoA in the peroxisome/glyoxysome. Acyl-CoA oxidase (14:2(5Z,8Z)), encoded by AOX1 [PHATRDRAFT_19979].
- H2O + (2E,5Z,8Z)-tetradecatrienoyl-CoA → 3-hydroxy-(5Z,8Z)-tetradecadienoyl-CoA in the peroxisome/glyoxysome. Enoyl-CoA hydratase (14:3(2E,5Z,8Z)), encoded by FAO1 [PHATRDRAFT_55069].
- 3-hydroxy-(5Z,8Z)-tetradecadienoyl-CoA + Nicotinamide adenine dinucleotide → 3-oxo-(5Z,8Z)-tetradecadienoyl-CoA + H+ + Nicotinamide adenine dinucleotide - reduced in the peroxisome/glyoxysome. 3-hydroxacyl-CoA dehydrogenase (14:2 3-hydroxy-(5Z,8Z)), encoded by FAO1 [PHATRDRAFT_55069].
- 3-oxo-(5Z,8Z)-tetradecadienoyl-CoA + Coenzyme A → Acetyl-CoA + (3Z,6Z)-dodecadienoyl-CoA in the peroxisome/glyoxysome. Beta-ketoacyl CoA thiolase (14:2 3-oxo-(5Z,8Z)), encoded by KCT1 [PHATRDRAFT_41969].
- (3Z,6Z)-dodecadienoyl-CoA → (2E,6Z)-dodecadienoyl-CoA in the peroxisome/glyoxysome. Delta-3(Z)-Delta-2(E)-enoyl-CoA isomerase (12:2(3Z,6Z)), encoded by FAO1 [PHATRDRAFT_55069].
- (2E,6Z)-dodecadienoyl-CoA + H2O → 3-hydroxy-(6Z)-dodecenoyl-CoA in the peroxisome/glyoxysome. Enoyl-CoA hydratase (12:2(2E,6Z)), encoded by FAO1 [PHATRDRAFT_55069].
- 3-hydroxy-(6Z)-dodecenoyl-CoA + Nicotinamide adenine dinucleotide → 3-oxo-(6Z)-dodecenoyl-CoA + H+ + Nicotinamide adenine dinucleotide - reduced in the peroxisome/glyoxysome. 3-hydroxacyl-CoA dehydrogenase (12:1 3-hydroxy-(6Z)), encoded by FAO1 [PHATRDRAFT_55069].
- 3-oxo-(6Z)-dodecenoyl-CoA + Coenzyme A → Acetyl-CoA + (4Z)-decenoyl-CoA in the peroxisome/glyoxysome. Beta-ketoacyl CoA thiolase (12:1 3-oxo-(6Z)), encoded by KCT1 [PHATRDRAFT_41969].
- (4Z)-decenoyl-CoA + Flavin adenine dinucleotide oxidized → (2E,4Z)-decadienoyl-CoA + Flavin adenine dinucleotide reduced in the peroxisome/glyoxysome. Acyl-CoA oxidase (10:1(4Z)), encoded by AOX1 [PHATRDRAFT_19979].
- (2E,4Z)-decadienoyl-CoA + H+ + Nicotinamide adenine dinucleotide phosphate - reduced → (3E)-decenoyl-CoA + Nicotinamide adenine dinucleotide phosphate in the peroxisome/glyoxysome. 2,4-dienoyl-CoA reductase (NADPH) (10:2(2E,4Z)), encoded by DER1 [PHATRDRAFT_11319].
- (3E)-decenoyl-CoA → Trans-Dec-2-enoyl-CoA in the peroxisome/glyoxysome. Delta-3(Z)-Delta-2(E)-enoyl-CoA isomerase (10:1(3E)), encoded by FAO1 [PHATRDRAFT_55069].
- Trans-Dec-2-enoyl-CoA + H2O → (S)-3-Hydroxydecanoyl-CoA in the peroxisome/glyoxysome. 3 hydroxyacyl CoA dehydratase  3 hydroxydecanoyl CoA   peroxisomal (EC 4.2.1.17, 4.2.1.74), encoded by FAO1 [PHATRDRAFT_55069].
- (S)-3-Hydroxydecanoyl-CoA + Nicotinamide adenine dinucleotide → 3-Oxodecanoyl-CoA + H+ + Nicotinamide adenine dinucleotide - reduced in the peroxisome/glyoxysome. 3 hydroxyacyl CoA dehydrogenase  3 oxodecanoyl CoA   peroxisomal (EC 1.1.1.35, 1.1.1.211), encoded by FAO1 [PHATRDRAFT_55069].
- 3-Oxodecanoyl-CoA + Coenzyme A → Acetyl-CoA + Octanoyl-CoA (n-C8:0CoA) in the peroxisome/glyoxysome. Acetyl CoA C acetyltransferase  octanoyl CoA   peroxisomal (EC 2.3.1.9, 2.3.1.16), encoded by KCT1 [PHATRDRAFT_41969].
- Cervonyl coenzyme A + Flavin adenine dinucleotide oxidized → (2E,4Z,7Z,10Z,13Z,16Z,19Z)-docosaheptaenoyl-CoA + Flavin adenine dinucleotide reduced in the peroxisome/glyoxysome. Acyl-CoA oxidase (22:6(4Z,7Z,10Z,13Z,16Z,19Z)), encoded by AOX1 [PHATRDRAFT_19979].
- (2E,4Z,7Z,10Z,13Z,16Z,19Z)-docosaheptaenoyl-CoA + H+ + Nicotinamide adenine dinucleotide phosphate - reduced → (3E,7Z,10Z,13Z,16Z,19Z)-docosahexaenoyl-CoA + Nicotinamide adenine dinucleotide phosphate in the peroxisome/glyoxysome. 2,4-dienoyl-CoA reductase (NADPH) (22:7(2E,4Z,7Z,10Z,13Z,16Z,19Z)), encoded by DER1 [PHATRDRAFT_11319].
- (3E,7Z,10Z,13Z,16Z,19Z)-docosahexaenoyl-CoA → (2E,7Z,10Z,13Z,16Z,19Z)-docosahexaenoyl-CoA in the peroxisome/glyoxysome. Delta-3(Z)-Delta-2(E)-enoyl-CoA isomerase (22:6(3E,7Z,10Z,13Z,16Z,19Z)), encoded by FAO1 [PHATRDRAFT_55069].
- (2E,7Z,10Z,13Z,16Z,19Z)-docosahexaenoyl-CoA + H2O → 3-hydroxy-(7Z,10Z,13Z,16Z,19Z)-docosapentaenoyl-CoA in the peroxisome/glyoxysome. Enoyl-CoA hydratase (22:6(2E,7Z,10Z,13Z,16Z,19Z)), encoded by FAO1 [PHATRDRAFT_55069].
- 3-hydroxy-(7Z,10Z,13Z,16Z,19Z)-docosapentaenoyl-CoA + Nicotinamide adenine dinucleotide → 3-oxo-(7Z,10Z,13Z,16Z,19Z)-docosapentaenoyl-CoA + H+ + Nicotinamide adenine dinucleotide - reduced in the peroxisome/glyoxysome. 3-hydroxacyl-CoA dehydrogenase (22:5 3-hydroxy-(7Z,10Z,13Z,16Z,19Z)), encoded by FAO1 [PHATRDRAFT_55069].
- 3-oxo-(7Z,10Z,13Z,16Z,19Z)-docosapentaenoyl-CoA + Coenzyme A → Acetyl-CoA + Timnodonyl coenzyme A in the peroxisome/glyoxysome. Beta-ketoacyl CoA thiolase (22:5 3-oxo-(7Z,10Z,13Z,16Z,19Z)), encoded by KCT1 [PHATRDRAFT_41969].
- Flavin adenine dinucleotide oxidized + Timnodonyl coenzyme A → (2E,5Z,8Z,11Z,14Z,17Z)-eicosahexaenoyl-CoA + Flavin adenine dinucleotide reduced in the peroxisome/glyoxysome. Acyl-CoA oxidase (20:5(5Z,8Z,11Z,14Z,17Z)), encoded by AOX1 [PHATRDRAFT_19979].
- (2E,5Z,8Z,11Z,14Z,17Z)-eicosahexaenoyl-CoA + H2O → 3-hydroxy-(5Z,8Z,11Z,14Z,17Z)-eicosapentaenoyl-CoA in the peroxisome/glyoxysome. Enoyl-CoA hydratase (20:6(2E,5Z,8Z,11Z,14Z,17Z)), encoded by FAO1 [PHATRDRAFT_55069].
- 3-hydroxy-(5Z,8Z,11Z,14Z,17Z)-eicosapentaenoyl-CoA + Nicotinamide adenine dinucleotide → 3-oxo-(5Z,8Z,11Z,14Z,17Z)-eicosapentaenoyl-CoA + H+ + Nicotinamide adenine dinucleotide - reduced in the peroxisome/glyoxysome. 3-hydroxacyl-CoA dehydrogenase (20:5 3-hydroxy-(5Z,8Z,11Z,14Z,17Z)), encoded by FAO1 [PHATRDRAFT_55069].
- 3-oxo-(5Z,8Z,11Z,14Z,17Z)-eicosapentaenoyl-CoA + Coenzyme A → Acetyl-CoA + (3Z,6Z,9Z,12Z,15Z)-octadecapentaenoyl-CoA in the peroxisome/glyoxysome. Beta-ketoacyl CoA thiolase (20:5 3-oxo-(5Z,8Z,11Z,14Z,17Z)), encoded by KCT1 [PHATRDRAFT_41969].
- (3Z,6Z,9Z,12Z,15Z)-octadecapentaenoyl-CoA → (2E,6Z,9Z,12Z,15Z)-octadecapentaenoyl-CoA in the peroxisome/glyoxysome. Delta-3(Z)-Delta-2(E)-enoyl-CoA isomerase (18:5(3Z,6Z,9Z,12Z,15Z)), encoded by FAO1 [PHATRDRAFT_55069].
- H2O + (2E,6Z,9Z,12Z,15Z)-octadecapentaenoyl-CoA → 3-hydroxy-(6Z,9Z,12Z,15Z)-octadecatetraenoyl-CoA in the peroxisome/glyoxysome. Enoyl-CoA hydratase (18:5(2E,6Z,9Z,12Z,15Z)), encoded by FAO1 [PHATRDRAFT_55069].
- 3-hydroxy-(6Z,9Z,12Z,15Z)-octadecatetraenoyl-CoA + Nicotinamide adenine dinucleotide → 3-oxo-(6Z,9Z,12Z,15Z)-octadecatetraenoyl-CoA + H+ + Nicotinamide adenine dinucleotide - reduced in the peroxisome/glyoxysome. 3-hydroxacyl-CoA dehydrogenase (18:4 3-hydroxy-(6Z,9Z,12Z,15Z)), encoded by FAO1 [PHATRDRAFT_55069].
- 3-oxo-(6Z,9Z,12Z,15Z)-octadecatetraenoyl-CoA + Coenzyme A → Acetyl-CoA + (4Z,7Z,10Z,13Z)-hexadecatetraenoyl-CoA in the peroxisome/glyoxysome. Beta-ketoacyl CoA thiolase (18:4 3-oxo-(6Z,9Z,12Z,15Z)), encoded by KCT1 [PHATRDRAFT_41969].
- Flavin adenine dinucleotide oxidized + (4Z,7Z,10Z,13Z)-hexadecatetraenoyl-CoA → Flavin adenine dinucleotide reduced + (2E,4Z,7Z,10Z,13Z)-hexadecapentaenoyl-CoA in the peroxisome/glyoxysome. Acyl-CoA oxidase (16:4(4Z,7Z,10Z,13Z)), encoded by AOX1 [PHATRDRAFT_19979].
- H+ + (2E,4Z,7Z,10Z,13Z)-hexadecapentaenoyl-CoA + Nicotinamide adenine dinucleotide phosphate - reduced → (3E,7Z,10Z,13Z)-hexadecatetraenoyl-CoA + Nicotinamide adenine dinucleotide phosphate in the peroxisome/glyoxysome. 2,4-dienoyl-CoA reductase (NADPH) (16:5(2E,4Z,7Z,10Z,13Z)), encoded by DER1 [PHATRDRAFT_11319].
- (3E,7Z,10Z,13Z)-hexadecatetraenoyl-CoA → (2E,7Z,10Z,13Z)-hexadecatetraenoyl-CoA in the peroxisome/glyoxysome. Delta-3(Z)-Delta-2(E)-enoyl-CoA isomerase (16:4(3E,7Z,10Z,13Z)), encoded by FAO1 [PHATRDRAFT_55069].
- H2O + (2E,7Z,10Z,13Z)-hexadecatetraenoyl-CoA → 3-hydroxy-(7Z,10Z,13Z)-hexadecatrienoyl-CoA in the peroxisome/glyoxysome. Enoyl-CoA hydratase (16:4(2E,7Z,10Z,13Z)), encoded by FAO1 [PHATRDRAFT_55069].
- 3-hydroxy-(7Z,10Z,13Z)-hexadecatrienoyl-CoA + Nicotinamide adenine dinucleotide → 3-oxo-(7Z,10Z,13Z)-hexadecatrienoyl-CoA + H+ + Nicotinamide adenine dinucleotide - reduced in the peroxisome/glyoxysome. 3-hydroxacyl-CoA dehydrogenase (16:3 3-hydroxy-(7Z,10Z,13Z)), encoded by FAO1 [PHATRDRAFT_55069].
- 3-oxo-(7Z,10Z,13Z)-hexadecatrienoyl-CoA + Coenzyme A → Acetyl-CoA + (5Z,8Z,11Z)-tetradecatrienoyl-CoA in the peroxisome/glyoxysome. Beta-ketoacyl CoA thiolase (16:3 3-oxo-(7Z,10Z,13Z)), encoded by KCT1 [PHATRDRAFT_41969].
- Flavin adenine dinucleotide oxidized + (5Z,8Z,11Z)-tetradecatrienoyl-CoA → Flavin adenine dinucleotide reduced + (2E,5Z,8Z,11Z)-tetradecatetraenoyl-CoA in the peroxisome/glyoxysome. Acyl-CoA oxidase (14:3(5Z,8Z,11Z)), encoded by AOX1 [PHATRDRAFT_19979].
- H2O + (2E,5Z,8Z,11Z)-tetradecatetraenoyl-CoA → 3-hydroxy-(5Z,8Z,11Z)-tetradecatrienoyl-CoA in the peroxisome/glyoxysome. Enoyl-CoA hydratase (14:4(2E,5Z,8Z,11Z)), encoded by FAO1 [PHATRDRAFT_55069].
- 3-hydroxy-(5Z,8Z,11Z)-tetradecatrienoyl-CoA + Nicotinamide adenine dinucleotide → 3-oxo-(5Z,8Z,11Z)-tetradecatrienoyl-CoA + H+ + Nicotinamide adenine dinucleotide - reduced in the peroxisome/glyoxysome. 3-hydroxacyl-CoA dehydrogenase (14:3 3-hydroxy-(5Z,8Z,11Z)), encoded by FAO1 [PHATRDRAFT_55069].
- 3-oxo-(5Z,8Z,11Z)-tetradecatrienoyl-CoA + Coenzyme A → Acetyl-CoA + (3Z,6Z,9Z)-dodecatrienoyl-CoA in the peroxisome/glyoxysome. Beta-ketoacyl CoA thiolase (14:3 3-oxo-(5Z,8Z,11Z)), encoded by KCT1 [PHATRDRAFT_41969].
- (3Z,6Z,9Z)-dodecatrienoyl-CoA → (2E,6Z,9Z)-dodecatrienoyl-CoA in the peroxisome/glyoxysome. Delta-3(Z)-Delta-2(E)-enoyl-CoA isomerase (12:3(3Z,6Z,9Z)), encoded by FAO1 [PHATRDRAFT_55069].
- (2E,6Z,9Z)-dodecatrienoyl-CoA + H2O → 3-hydroxy-(6Z,9Z)-dodecadienoyl-CoA in the peroxisome/glyoxysome. Enoyl-CoA hydratase (12:3(2E,6Z,9Z)), encoded by FAO1 [PHATRDRAFT_55069].
- 3-hydroxy-(6Z,9Z)-dodecadienoyl-CoA + Nicotinamide adenine dinucleotide → 3-oxo-(6Z,9Z)-dodecadienoyl-CoA + H+ + Nicotinamide adenine dinucleotide - reduced in the peroxisome/glyoxysome. 3-hydroxacyl-CoA dehydrogenase (12:2 3-hydroxy-(6Z,9Z)), encoded by FAO1 [PHATRDRAFT_55069].
- 3-oxo-(6Z,9Z)-dodecadienoyl-CoA + Coenzyme A → Acetyl-CoA + (4Z,7Z)-decadienoyl-CoA in the peroxisome/glyoxysome. Beta-ketoacyl CoA thiolase (12:2 3-oxo-(6Z,9Z)), encoded by KCT1 [PHATRDRAFT_41969].
- (4Z,7Z)-decadienoyl-CoA + Flavin adenine dinucleotide oxidized → (2E,4Z,7Z)-decatrienoyl-CoA + Flavin adenine dinucleotide reduced in the peroxisome/glyoxysome. Acyl-CoA oxidase (10:2(4Z,7Z)), encoded by AOX1 [PHATRDRAFT_19979].
- (2E,4Z,7Z)-decatrienoyl-CoA + H+ + Nicotinamide adenine dinucleotide phosphate - reduced → (3E,7Z)-decadienoyl-CoA + Nicotinamide adenine dinucleotide phosphate in the peroxisome/glyoxysome. 2,4-dienoyl-CoA reductase (NADPH) (10:3(2E,4Z,7Z)), encoded by DER1 [PHATRDRAFT_11319].
- (3E,7Z)-decadienoyl-CoA → (2E,7Z)-decadienoyl-CoA in the peroxisome/glyoxysome. Delta-3(Z)-Delta-2(E)-enoyl-CoA isomerase (10:2(3E,7Z)), encoded by FAO1 [PHATRDRAFT_55069].
- (2E,7Z)-decadienoyl-CoA + H2O → 3-hydroxy-(7Z)-decenoyl-CoA in the peroxisome/glyoxysome. Enoyl-CoA hydratase (10:2(2E,7Z)), encoded by FAO1 [PHATRDRAFT_55069].
- 3-hydroxy-(7Z)-decenoyl-CoA + Nicotinamide adenine dinucleotide → 3-oxo-(7Z)-decenoyl-CoA + H+ + Nicotinamide adenine dinucleotide - reduced in the peroxisome/glyoxysome. 3-hydroxacyl-CoA dehydrogenase (10:1 3-hydroxy-(7Z)), encoded by FAO1 [PHATRDRAFT_55069].
- 3-oxo-(7Z)-decenoyl-CoA + Coenzyme A → Acetyl-CoA + (5Z)-octenoyl-CoA in the peroxisome/glyoxysome. Beta-ketoacyl CoA thiolase (10:1 3-oxo-(7Z)), encoded by KCT1 [PHATRDRAFT_41969].
- Flavin adenine dinucleotide reduced + O2 → Flavin adenine dinucleotide oxidized + Hydrogen peroxide in the peroxisome/glyoxysome. Peroxide from FADH2 (sponaneous), no gene assigned.
- L-Carnitine + Octadecenoyl-CoA (n-C18:1CoA) ⇌ Coenzyme A + Octadecenoyl carnitine in the cytosol. Carnitine octadecenoyl transferase, encoded by PHATRDRAFT_859.
- L-Carnitine + Palmitoyl-CoA (n-C16:0CoA) ⇌ Coenzyme A + L-Palmitoylcarnitine in the cytosol. Carnitine O-palmitoyltransferase (EC 2.3.1.21), encoded by PHATRDRAFT_859.
- L-Carnitine + Octadecanoyl-coa ⇌ Coenzyme A + Stearoylcarnitine in the cytosol. Carnitine acyltransferase (C18:0), encoded by PHATRDRAFT_859.
- L-Carnitine + Linoleic coenzyme A ⇌ Coenzyme A + Linoleyl carnitine in the cytosol. Carnitine O-palmitoyltransferase, encoded by PHATRDRAFT_859.
- L-Carnitine + Gamma-linolenoyl-CoA ⇌ Coenzyme A + Gamma-linolenyl carnitine in the cytosol. Carnitine O-palmitoyltransferase, encoded by PHATRDRAFT_859.
- L-Carnitine + Alpha-Linolenoyl-CoA ⇌ Coenzyme A + Alpha-linolenyl carnitine in the cytosol. Carnitine O-palmitoyltransferase, encoded by PHATRDRAFT_859.
- L-Carnitine + Tetradecanoyl-CoA (n-C14:0CoA) ⇌ Coenzyme A + Tetradecanoyl carnitine in the cytosol. Carnitine O-palmitoyltransferase, encoded by PHATRDRAFT_859.
- L-Carnitine + Hexadecenoyl-CoA (n-C16:1CoA) ⇌ Coenzyme A + Hexadecenoyl carnitine in the cytosol. Carnitine O-palmitoyltransferase, encoded by PHATRDRAFT_859.
- L-Carnitine + (9Z,12Z)-hexadecadienyl-CoA ⇌ Coenzyme A + (9Z,12Z)-hexadecadienoyl-l-carnitine in the cytosol. Carnitine acyltransferase (C16:2(9Z,12Z)), encoded by PHATRDRAFT_859.
- L-Carnitine + (6Z,9Z,12Z)-hexadecatrienoyl-CoA (C16:3) ⇌ Coenzyme A + (6Z,9Z,12Z)-hexadecatrienoyl-l-carnitine in the cytosol. Carnitine acyltransferase (C16:3(6Z,9Z,12Z)), encoded by PHATRDRAFT_859.
- L-Carnitine + (6Z,9Z,12Z,15Z)-hexadecatetraenoyl-CoA (C16:4) ⇌ Coenzyme A + (6Z,9Z,12Z,15Z)-hexadecatetrenoyl-l-carnitine in the cytosol. Carnitine acyltransferase (C16:4(6Z,9Z,12Z,15Z)), encoded by PHATRDRAFT_859.
- Butanoyl-CoA + Flavin adenine dinucleotide oxidized → Crotonoyl-CoA + Flavin adenine dinucleotide reduced in the mitochondria. Acyl-CoA dehydrogenase (butanoyl-CoA), mitochondrial (EC 1.3.99.3, 1.3.8.1, 1.3.99.-, 1.3.3.6, 1.3.8.7), encoded by PHATRDRAFT_20310.
- Crotonoyl-CoA + H2O → (S)-3-Hydroxybutanoyl-CoA in the mitochondria. 3-Hydroxybutanoyl-CoA hydro-lyase, mitochondria (EC 4.2.1.150, 4.2.1.17, 4.2.1.55), encoded by PHATRDRAFT_35240 or PHATRDRAFT_55192.
- (S)-3-Hydroxybutanoyl-CoA + Nicotinamide adenine dinucleotide → Acetoacetyl-CoA + H+ + Nicotinamide adenine dinucleotide - reduced in the mitochondria. 3-Hydroxybutanoyl-CoA:NAD+ oxidoreductase, mitochondria (EC 1.1.1.35), encoded by HAD2 [PHATRDRAFT_39681] or HAD1 [PHATRDRAFT_41886].
- Flavin adenine dinucleotide oxidized + Lignocericyl coenzyme A → Flavin adenine dinucleotide reduced + (2E)-tetracosenoyl-CoA in the peroxisome/glyoxysome. Acyl-CoA oxidase (24:0), encoded by AOX1 [PHATRDRAFT_19979].
- H2O + (2E)-tetracosenoyl-CoA → 3-hydroxytetracosanoyl-CoA in the peroxisome/glyoxysome. Enoyl-CoA hydratase (24:1(2E)), encoded by FAO1 [PHATRDRAFT_55069].
- 3-hydroxytetracosanoyl-CoA + Nicotinamide adenine dinucleotide → 3-oxo-tetracosanoyl-CoA + H+ + Nicotinamide adenine dinucleotide - reduced in the peroxisome/glyoxysome. 3-hydroxacyl-CoA dehydrogenase (24:0), encoded by FAO1 [PHATRDRAFT_55069].
- 3-oxo-tetracosanoyl-CoA + Coenzyme A → Acetyl-CoA + Docosanoyl-CoA in the peroxisome/glyoxysome. Beta-ketoacyl CoA thiolase (24:0), encoded by KCT1 [PHATRDRAFT_41969].
- Docosanoyl-CoA + Flavin adenine dinucleotide oxidized → (2E)-docosenoyl-CoA + Flavin adenine dinucleotide reduced in the peroxisome/glyoxysome. Acyl-CoA oxidase (22:0), encoded by AOX1 [PHATRDRAFT_19979].
- (2E)-docosenoyl-CoA + H2O → 3-hydroxydocosanoyl-CoA in the peroxisome/glyoxysome. Enoyl-CoA hydratase (22:1(2E)), encoded by FAO1 [PHATRDRAFT_55069].
- 3-hydroxydocosanoyl-CoA + Nicotinamide adenine dinucleotide → 3-oxo-docosanoyl-CoA + H+ + Nicotinamide adenine dinucleotide - reduced in the peroxisome/glyoxysome. 3-hydroxacyl-CoA dehydrogenase (22:0), encoded by FAO1 [PHATRDRAFT_55069].
- 3-oxo-docosanoyl-CoA + Coenzyme A → Acetyl-CoA + Arachidyl coenzyme A in the peroxisome/glyoxysome. Beta-ketoacyl CoA thiolase (22:0), encoded by KCT1 [PHATRDRAFT_41969].
- Arachidyl coenzyme A + Flavin adenine dinucleotide oxidized → (2E)-eicosenoyl-CoA + Flavin adenine dinucleotide reduced in the peroxisome/glyoxysome. Acyl-CoA oxidase (20:0), encoded by AOX1 [PHATRDRAFT_19979].
- (2E)-eicosenoyl-CoA + H2O → 3-hydroxyeicosanoyl-CoA in the peroxisome/glyoxysome. Enoyl-CoA hydratase (20:1(2E)), encoded by FAO1 [PHATRDRAFT_55069].
- 3-hydroxyeicosanoyl-CoA + Nicotinamide adenine dinucleotide → 3-oxo-eicosanoyl-CoA + H+ + Nicotinamide adenine dinucleotide - reduced in the peroxisome/glyoxysome. 3-hydroxacyl-CoA dehydrogenase (20:0), encoded by FAO1 [PHATRDRAFT_55069].
- 3-oxo-eicosanoyl-CoA + Coenzyme A → Acetyl-CoA + Octadecanoyl-coa in the peroxisome/glyoxysome. Beta-ketoacyl CoA thiolase (20:0), encoded by KCT1 [PHATRDRAFT_41969].
- Flavin adenine dinucleotide oxidized + Octadecanoyl-coa → Flavin adenine dinucleotide reduced + Trans-Octadec-2-enoyl-CoA in the peroxisome/glyoxysome. Acyl-CoA oxidase (18:0), encoded by AOX1 [PHATRDRAFT_19979].
- H2O + Trans-Octadec-2-enoyl-CoA → (S)-3-Hydroxyoctadecanoyl-CoA in the peroxisome/glyoxysome. 3 hydroxyacyl CoA dehydratase  3 hydroxyoctadecanoyl CoA   peroxisomal (EC 4.2.1.134, 4.2.1.17), encoded by FAO1 [PHATRDRAFT_55069].
- (S)-3-Hydroxyoctadecanoyl-CoA + Nicotinamide adenine dinucleotide → 3-Oxooctadecanoyl-CoA + H+ + Nicotinamide adenine dinucleotide - reduced in the peroxisome/glyoxysome. 3 hydroxyacyl CoA dehydrogenase  3 oxooctadecanoyl CoA   peroxisomal (EC 1.1.1.35), encoded by FAO1 [PHATRDRAFT_55069].
- 3-Oxooctadecanoyl-CoA + Coenzyme A → Acetyl-CoA + Palmitoyl-CoA (n-C16:0CoA) in the peroxisome/glyoxysome. Acetyl CoA acyltransferase  hexadecanoyl CoA   peroxisomal, encoded by KCT1 [PHATRDRAFT_41969].
- Flavin adenine dinucleotide oxidized + Palmitoyl-CoA (n-C16:0CoA) → Flavin adenine dinucleotide reduced + Trans-Hexadec-2-enoyl-CoA in the peroxisome/glyoxysome. Palmitoyl-CoA:oxygen 2-oxidoreductase (EC 1.3.99.3, 1.3.8.9, 1.3.99.-, 1.3.3.6, 1.3.8.8, 1.3.8.7), encoded by AOX1 [PHATRDRAFT_19979].
- H2O + Trans-Hexadec-2-enoyl-CoA → (S)-3-Hydroxyhexadecanoyl-CoA in the peroxisome/glyoxysome. 3 hydroxyacyl CoA dehydratase  3 hydroxyhexadecanoyl CoA   peroxisomal (EC 4.2.1.17, 4.2.1.74), encoded by FAO1 [PHATRDRAFT_55069].
- (S)-3-Hydroxyhexadecanoyl-CoA + Nicotinamide adenine dinucleotide → 3-Oxohexadecanoyl-CoA + H+ + Nicotinamide adenine dinucleotide - reduced in the peroxisome/glyoxysome. 3 hydroxyacyl CoA dehydrogenase  3 oxohexadecanoyl CoA   peroxisomal (EC 1.1.1.35, 1.1.1.211), encoded by FAO1 [PHATRDRAFT_55069].
- 3-Oxohexadecanoyl-CoA + Coenzyme A → Acetyl-CoA + Tetradecanoyl-CoA (n-C14:0CoA) in the peroxisome/glyoxysome. Acetyl CoA acyltransferase  tetradecanoyl CoA   peroxisomal (EC 2.3.1.9, 2.3.1.16, 2.3.1.155), encoded by KCT1 [PHATRDRAFT_41969].
- Flavin adenine dinucleotide oxidized + Tetradecanoyl-CoA (n-C14:0CoA) → Flavin adenine dinucleotide reduced + Trans-Tetradec-2-enoyl-CoA in the peroxisome/glyoxysome. Tetradecanoyl-CoA:(acceptor) 2,3-oxidoreductase (EC 1.3.99.3, 1.3.8.9, 1.3.99.-, 1.3.3.6, 1.3.8.8, 1.3.8.7), encoded by AOX1 [PHATRDRAFT_19979].
- H2O + Trans-Tetradec-2-enoyl-CoA → (S)-3-Hydroxytetradecanoyl-CoA in the peroxisome/glyoxysome. 3 hydroxyacyl CoA dehydratase  3 hydroxytetradecanoyl CoA   peroxisomal (EC 4.2.1.17, 4.2.1.74), encoded by FAO1 [PHATRDRAFT_55069].
- (S)-3-Hydroxytetradecanoyl-CoA + Nicotinamide adenine dinucleotide → 3-Oxotetradecanoyl-CoA + H+ + Nicotinamide adenine dinucleotide - reduced in the peroxisome/glyoxysome. 3 Hydroxyacyl CoA dehydrogenase  3 oxotetradecanoyl CoA   peroxisomal (EC 1.1.1.35, 1.1.1.211), encoded by FAO1 [PHATRDRAFT_55069].
- 3-Oxotetradecanoyl-CoA + Coenzyme A → Acetyl-CoA + Dodecanoyl-CoA (n-C12:0CoA) in the peroxisome/glyoxysome. Acetyl CoA C acetyltransferase  dodecanoyl   peroxisomal (EC 2.3.1.9, 2.3.1.16), encoded by KCT1 [PHATRDRAFT_41969].
- Dodecanoyl-CoA (n-C12:0CoA) + Flavin adenine dinucleotide oxidized → Trans-Dodec-2-enoyl-CoA + Flavin adenine dinucleotide reduced in the peroxisome/glyoxysome. Lauroyl-CoA:(acceptor) 2,3-oxidoreductase (EC 1.3.99.3, 1.3.99.-, 1.3.3.6, 1.3.8.8, 1.3.8.7), encoded by AOX1 [PHATRDRAFT_19979].
- Trans-Dodec-2-enoyl-CoA + H2O → (S)-3-Hydroxydodecanoyl-CoA in the peroxisome/glyoxysome. 3 hydroxyacyl CoA dehydratase  3 hydroxydodecanoyl CoA   peroxisomal (EC 4.2.1.17, 4.2.1.74), encoded by FAO1 [PHATRDRAFT_55069].
- (S)-3-Hydroxydodecanoyl-CoA + Nicotinamide adenine dinucleotide → 3-Oxododecanoyl-CoA + H+ + Nicotinamide adenine dinucleotide - reduced in the peroxisome/glyoxysome. 3 hydroxyacyl CoA dehydrogenase  3 oxodecanoyl CoA   peroxisomal (EC 1.1.1.35, 1.1.1.211), encoded by FAO1 [PHATRDRAFT_55069].
- 3-Oxododecanoyl-CoA + Coenzyme A → Acetyl-CoA + Decanoyl-CoA (n-C10:0CoA) in the peroxisome/glyoxysome. Acetyl CoA C acyltransferase  decanoyl CoA   peroxisomal (EC 2.3.1.9), encoded by KCT1 [PHATRDRAFT_41969].
- Decanoyl-CoA (n-C10:0CoA) + Flavin adenine dinucleotide oxidized → Trans-Dec-2-enoyl-CoA + Flavin adenine dinucleotide reduced in the peroxisome/glyoxysome. Decanoyl-CoA:(acceptor) 2,3-oxidoreductase (EC 1.3.99.3), encoded by AOX1 [PHATRDRAFT_19979].
- Acetyl-CoA + L-Carnitine ⇌ O Acetylcarnitine + Coenzyme A in the cytosol. Carnitine O acetyltransferase (EC 2.3.1.7), encoded by PHATRDRAFT_859.

Genes: CAT2, PHATRDRAFT_18572, PHATRDRAFT_22418, FAO1, KCT1, AOX1, DER1, PHATRDRAFT_859, PHATRDRAFT_20310, PHATRDRAFT_35240, PHATRDRAFT_55192, HAD2, HAD1, PHATRDRAFT_23913, PHATRDRAFT_25932, PHATRDRAFT_11811, PHATRDRAFT_45947